Metagenomic sequencing reveals altered metabolic pathways in the oral microbiota of sailors during a long sea voyage
Metagenomic sequencing reveals altered metabolic pathways in the oral microbiota of sailors during a long sea voyage. Weiwei Zheng, et al. Sci Rep. 2015;5:9131. PMC4360635, F4

Blue lines indicate pathways whose activity had decreased after the sea voyage. Representative pathways, particularly the folate biosynthesis pathway, are highlighted in green boxes. Red boxes indicate pathways involved in the metabolism of carbohydrates, lipids, or amino acids; green boxes indicate pathways that belong to other metabolic processes. (a) Buccal mucosa samples. (b) Belly button samples. The data were analysed with the MG-RAST server using the KEGG mapper for functional analysis with a maximum e-value of 1e-5, a minimum identity of 80%, and a minimum alignment length of 15 amino acids in protein databases.
